Pathway figure: IPA identified “Tec kinase family signalling” as the canonical pathway in the cells with the highest predicted potential/significance of being affected by the treatment of caerin 1.9, based on iTRAQ data
Paper: Comparative Proteomic Study of the Antiproliferative Activity of Frog Host-Defence Peptide Caerin 1.9 and Its Additive Effect with Caerin 1.1 on TC-1 Cells Transformed with HPV16 E6 and E7. Guoying Ni, et al. Biomed Res Int. 2018;2018:7382351. PMC5971270, Figure 4
Candidate Homo sapiens genes, from OCR of the figure and alias matching: FADD, FAS, FOS, SCEL

Caption: IPA identified “Tec kinase family signalling” as the canonical pathway in the cells with the highest predicted potential/significance of being affected by the treatment of caerin 1.9, based on iTRAQ data. The up/downregulations of proteins induced by caerin 1.9 are indicated by nodes with range of red and green intensities. The activation or inhibition of certain signalling was shown in orange or blue, respectively. Lines connecting the proteins represent known interactions, and arrows indicate the directions of up/downstream regulations.
